MNXR147160: CMP-N-acetylneuraminate monooxygenase

Reaction: CMP-N-acetyl-beta-neuraminate + 2 Ferrocytochrome b5 + O2 = CMP-N-glycoloyl-beta-neuraminate + 2 Ferricytochrome b5 + H2O
Not balanced or not checked.
EC numbers: 1.14.18.2 (CMP-N-acetylneuraminate monooxygenase)

The same reaction in each source database:
- SABIO-RK 8668: 2 H+ + O2 + 2 Ferrocytochrome b5 + CMP-N-acetylneuraminate = H2O + 2 Ferricytochrome b5 + CMP-N-glycoloylneuraminate
